Hypothesized immune mechanisms of fish spleen against N
Integrated analysis of proteome and transcriptome revealed changes in multiple signaling pathways involved in immunity in the northern snakehead (Channa argus) during Nocardia seriolae infection. Jian Teng, et al. Front Cell Infect Microbiol. 2024;14(NA). PMC11663741, F10

Hypothesized immune mechanisms of fish spleen against N. seriolae infection. The hypothesized portrait of activated immune pathways in the spleen of the snakehead was drawn based on the analysis of currently identified immune genes. During immune defense, a substantial number of genes with immunomodulatory functions were identified in the spleen, including innate immune molecules such as CLEC4E, FTL, FTH1, C5, Bf, CFH, C1q, and LECT2. These molecules are primarily involved in pathways associated with ferroptosis, the complement and coagulation cascades, the chemokine signaling pathway, and natural killer cell-mediated cytotoxicity. Moreover, genes associated with T/B cell responses, including CD247, ZAP70, TRBV, CD22, CD79B, and MALT1, demonstrated significantly reduced expression levels. Furthermore, a notable presence of apoptotic macrophages was observed within splenic granulomas. MUFA: monounsaturated fatty acids; PL-OOH: phospholipid peroxides. This graphic was created by BioGDP.com

Automatic matches of the figure's words to Homo sapiens gene names (unchecked): CD247, ZAP70, PIK3CD, CD22, CD79B, MALT1, PRF1, PLCG2, CLEC4E, MYD88, RAC2, NFATC2, CXCL13, C1R, C1S, C5, FTL, FTH1, CP, ACSL3
